The hedgehog’s tale: developing strategies for targeting cancer
The hedgehog’s tale: developing strategies for targeting cancer. Jessica M. Y. Ng, et al. Nat Rev Cancer. ;11(7):493-501. PMC3576812, F1

Hedgehog (HH) ligands bind to Patched (PTCH1), causing internalization and degradation, and release the suppression of Smoothened (SMO) by PTCH1. SMO enters the primary cilia where it is activated. SMO then interacts with Suppressor-of-fused (SUFU), which, in turn, promotes activation and nuclear translocation of glioma associated oncogene homolog1 (GLI1) and GLI2 and degradation of GLI3.

Candidate Homo sapiens genes, from OCR of the figure and alias matching: SMO, SUFU, PTCH1
Candidate Mus musculus genes, from OCR of the figure and alias matching: Smo, Sufu, Gli1, Ptch1
